Left side:
- (5Z,8Z,11Z,14Z)-eicosatetraenoate [arachidonate]: CHEBI:32395; formula C20H31O2, charge -1; SMILES CCCCC/C=C\C/C=C\C/C=C\C/C=C\CCCC(=O)[O-]
- reduced [NADPH--hemoprotein reductase]: GENERIC:11964; reactive part FMNH2 (CHEBI:57618)
- O2 [dioxygen]: CHEBI:15379; formula O2, charge 0; SMILES O=O
Right side:
- 17-hydroxy-(5Z,8Z,11Z,14Z)-eicosatetraenoate [17-HETE(1−)]: CHEBI:132016; formula C20H31O3, charge -1; SMILES CCCC(O)C/C=C\C/C=C\C/C=C\C/C=C\CCCC(=O)[O-]
- oxidized [NADPH--hemoprotein reductase]: GENERIC:11965; reactive part FMN (CHEBI:58210)
- H2O [water]: CHEBI:15377; formula H2O, charge 0; SMILES O
- H(+) [hydron]: CHEBI:15378; formula H, charge 1; SMILES [H+]
Reaction SMILES (left to right): CCCCC/C=C\C/C=C\C/C=C\C/C=C\CCCC(=O)[O-].CC1=C(C)C=C2C(=C1)NC1=C(NC(=O)NC1=O)N2C[C@H](O)[C@H](O)[C@H](O)COP(=O)([O-])[O-].O=O>>CCCC(O)C/C=C\C/C=C\C/C=C\C/C=C\CCCC(=O)[O-].CC1=C(C)C=C2C(=C1)/N=C1/C(=O)[N-]C(=O)N=C1N2C[C@H](O)[C@H](O)[C@H](O)COP(=O)([O-])[O-].[H]O[H].[H+]
Status: approved, chemically balanced.

Enzymes curated in Swiss-Prot (12 proteins, 12 organisms):
- Homo sapiens (Human): CYP1A1, Cytochrome P450 1A1 (P04798; physiological direction left-to-right; experimental; PMID:15041462)
- Balaenoptera acutorostrata (Common minke whale) (Balaena rostrata): CYP1A1, Cytochrome P450 1A1 (Q3LFU0; physiological direction left-to-right; by similarity)
- Canis lupus familiaris (Dog) (Canis familiaris): CYP1A1, Cytochrome P450 1A1 (P56590; physiological direction left-to-right; by similarity)
- Cavia porcellus (Guinea pig): CYP1A1, Cytochrome P450 1A1 (Q06367; physiological direction left-to-right; by similarity)
- Felis catus (Cat) (Felis silvestris catus): CYP1A1, Cytochrome P450 1A1 (Q5KQT7; physiological direction left-to-right; by similarity)
- Macaca fascicularis (Crab-eating macaque) (Cynomolgus monkey): CYP1A1, Cytochrome P450 1A1 (P33616; physiological direction left-to-right; by similarity)
- Macaca mulatta (Rhesus macaque): CYP1A1, Cytochrome P450 1A1 (Q6GUR1; physiological direction left-to-right; by similarity)
- Mesocricetus auratus (Golden hamster): CYP1A1, Cytochrome P450 1A1 (Q00557; physiological direction left-to-right; by similarity)
- Mus musculus (Mouse): Cyp1a1, Cytochrome P450 1A1 (P00184; physiological direction left-to-right; by similarity)
- Oryctolagus cuniculus (Rabbit): CYP1A1, Cytochrome P450 1A1 (P05176; physiological direction left-to-right; by similarity)
- Ovis aries (Sheep): CYP1A1, Cytochrome P450 1A1 (P56591; physiological direction left-to-right; by similarity)
- Rattus norvegicus (Rat): Cyp1a1, Cytochrome P450 1A1 (P00185; physiological direction left-to-right; by similarity)

Literature: PMID:15041462, PMID:9721182

These participants make up RHEA:49968: (5Z,8Z,11Z,14Z)-eicosatetraenoate + reduced [NADPH--hemoprotein reductase] + O2 = 17-hydroxy-(5Z,8Z,11Z,14Z)-eicosatetraenoate + oxidized [NADPH--hemoprotein reductase] + H2O + H(+)
